Pathway figure: Reduced TCF1 expression promoting a differentiation bias of activated aged T cells toward terminal effector cells
Paper: The Transcription Factor TCF1 in T Cell Differentiation and Aging. Chulwoo Kim, et al. Int J Mol Sci. 2020 Sep;21(18):6497. PMC7554785, F3
Candidate Homo sapiens genes, from OCR of the figure and alias matching: RUNX3, IL2RA, MTOR, LEF1, BCL6

Caption: Reduced TCF1 expression promoting a differentiation bias of activated aged T cells toward terminal effector cells. After priming, increased IL-2/STAT5 signaling and sustained activation of the AKT-mTOR pathway favors differentiation of aged T cells into TCF1low terminal effector cells, due to reduced FOXO1/TCF1 expression and increased BLIMP1 expression.
